Glutamine
Salmo salar, Comparative Toxicogenomics Database, MeSH D005973

Effects on cell and tissue processes:
- [Dichlorodiphenyl Dichloroethylene affects regulation of cellular amino acid metabolic process] which results in decreased abundance of Glutamine, in Hepatocytes, Cells, Cultured (PMID 29148584)
